MNXR146812: Formaldehyde dehydrogenase

Reaction: NADH (MNXM10) + H(+) (MNXM1) + S-formylglutathione (MNXM741595) = S-(hydroxymethyl)glutathione (MNXM726277) + NAD(+) (MNXM8)
Mass and charge balanced.
Compounds:
- NADH (MNXM10; chebi:57945), C21H27N7O14P2, charge -2, SMILES NC(=O)C1=CN([C@@H]2O[C@H](COP(=O)([O-])OP(=O)([O-])OC[C@H]3O[C@@H](N4C=NC5=C4N=CN=C5N)[C@H](O)[C@@H]3O)[C@@H](O)[C@H]2O)C=CC1
- H(+) (MNXM1; mnx:PROTON), H, charge 1, SMILES [H+]
- S-formylglutathione (MNXM741595; chebi:57688), C11H16N3O7S, charge -1, SMILES [NH3+][C@@H](CCC(=O)N[C@@H](CSC=O)C(=O)NCC(=O)[O-])C(=O)[O-]
- S-(hydroxymethyl)glutathione (MNXM726277; chebi:58758), C11H18N3O7S, charge -1, SMILES [NH3+][C@@H](CCC(=O)N[C@@H](CSCO)C(=O)NCC(=O)[O-])C(=O)[O-]
- NAD(+) (MNXM8; chebi:57540), C21H26N7O14P2, charge -1, SMILES NC(=O)C1=CC=C[N+]([C@@H]2O[C@H](COP(=O)([O-])OP(=O)([O-])OC[C@H]3O[C@@H](N4C=NC5=C4N=CN=C5N)[C@H](O)[C@@H]3O)[C@@H](O)[C@H]2O)=C1
EC numbers: 1.-.-.-; 1.1.1; 1.1.1.1 (alcohol dehydrogenase); 1.1.1.284 (S-(hydroxymethyl)glutathione dehydrogenase)

The same reaction in each source database:
- BiGG FALDH2 (Formaldehyde dehydrogenase): S-Formylglutathione + H+ + Nicotinamide adenine dinucleotide - reduced = Hydroxymethylglutathione + Nicotinamide adenine dinucleotide
- BiGG r1378 (S-(hydroxymethyl)glutathione dehydrogenase Methane metabolism): S-Formylglutathione + H+ + Nicotinamide adenine dinucleotide - reduced = Nicotinamide adenine dinucleotide + S-(hydroxymethyl)glutathione(1-)
- KEGG R06983 (S-(hydroxymethyl)glutathione dehydrogenase): S-(Hydroxymethyl)glutathione + NAD+ <=> S-Formylglutathione + NADH + H+
- MetaCyc RXN0-276: S-(hydroxymethyl)glutathione + NAD+ = S-formylglutathione + NADH + H+
- Rhea 19985: S-(hydroxymethyl)glutathione + NAD(+) = S-formylglutathione + NADH + H(+)
- SABIO-RK 7489: NAD+ + S-(Hydroxymethyl)glutathione = NADH + H+ + S-Formylglutathione
- ModelSEED rxn04792 (S-(hydroxymethyl)glutathione dehydrogenase; R06983; formaldehyde dehydrogenase): NAD + S-(Hydroxymethyl)glutathione = NADH + H+ + S-Formylglutathione
- ModelSEED rxn33296 (S-(hydroxymethyl)glutathione dehydrogenase; formaldehyde dehydrogenase; rxn1120_x): NAD + S-(Hydroxymethyl)glutathione = NADH + H+ + S-Formylglutathione
- ModelSEED rxn38970 (RXN-2962.m.chlamyexp.NAD_NADH; S-(hydroxymethyl)glutathione dehydrogenase; formaldehyde dehydrogenase): NAD + S-(Hydroxymethyl)glutathione = NADH + H+ + S-Formylglutathione
- VMH FALDH2: Nicotinamide adenine dinucleotide + hydroxymethylglutathione => h + Nicotinamide adenine dinucleotide - reduced + S-formylglutathionate(1-)
- VMH r1378: Nicotinamide adenine dinucleotide + S-(hydroxymethyl)glutathione(1-) => h + Nicotinamide adenine dinucleotide - reduced + S-formylglutathionate(1-)
